Enzyme: 4-hydroxybenzoate 1-hydroxylase
EC 1.14.13.64
Class: Oxidoreductases > Acting on paired donors, with incorporation or reduction of molecular oxygen > With NADH or NADPH as one donor, and incorporation of one atom of oxygen into the other donor
Systematic name: 4-hydroxybenzoate,NAD(P)H:oxygen oxidoreductase (1-hydroxylating, decarboxylating)
Also called: 4-hydroxybenzoate 1-monooxygenase

## Reaction
  4-hydroxybenzoate + NAD(P)H + 2 H+ + O2 = hydroquinone + NAD(P)+ + H2O + CO2

## Reactions in KEGG
  3,4-Dihydroxybenzoate + Oxygen + NADH + H+ <=> Benzene-1,2,4-triol + CO2 + NAD+ + H2O (R01629)
  3,4-Dihydroxybenzoate + Oxygen + NADPH + H+ <=> Benzene-1,2,4-triol + CO2 + NADP+ + H2O (R01630)
  4-Hydroxybenzoate + Oxygen + NADH + H+ <=> Hydroquinone + CO2 + NAD+ + H2O (R01297)
  4-Hydroxybenzoate + Oxygen + NADPH + H+ <=> Hydroquinone + CO2 + NADP+ + H2O (R01299)

## Substrates
  4-hydroxybenzoate; NADH; NADPH; H+; O2

## Products
  hydroquinone; NAD+; NADP+; H2O; CO2

## Pathways
  Benzoate degradation (map00362)
  Metabolic pathways (map01100)
  Microbial metabolism in diverse environments (map01120)

## Comment
  Requires FAD. The enzyme from Candida parapsilosis is specific for 4-hydroxybenzoate derivatives and prefers NADH to NADPH as electron donor.

## History
  EC 1.14.13.64 created 1999

## References
  van Berkel WJ et al. Catabolism of 4-hydroxybenzoate in Candida parapsilosis proceeds through initial oxidative decarboxylation by a FAD-dependent 4-hydroxybenzoate 1-hydroxylase. FEMS Microbiol Lett 121:207-15 (1994) PMID:7926672
